RutR regulon
Teredinibacter turnerae T7901, RegPrecise 3

Biological process: Pyrimidine utilization
Effector: Uracil
Regulator family: TetR
Regulator locus tag: TERTU_2069
Regulog: RutR - Oceanospirillales/Alteromonadales
Regulator type: Transcription factor
Regulation mode: repressor
Size: 11 genes in 3 operons
Method: comparative genomics reconstruction; positions are relative to the first gene's start codon

Regulated operons:
- xdhA-xdhB-xdhC-pucL-pucM-guaD-COG3748. Sites: ATTTGACCACTAGGACAAAT at -252 (score 4.7); ACCTGACCGAATGGCCAGCT at -89 (score 5.6). Genes: xdhA (TERTU_2067): Xanthine dehydrogenase, iron-sulfur cluster and FAD-binding subunit A (1.17.1.4); xdhB (TERTU_2066): Xanthine dehydrogenase, molybdenum binding subunit (EC 1.17.1.4); xdhC (TERTU_2065): XdhC protein (assists in molybdopterin insertion into xanthine dehydrogenase); pucL (TERTU_2064): Uricase (EC 1.7.3.3); pucM (TERTU_2063): Hydroxyisourate hydrolase (EC 3.5.2.17); guaD (TERTU_2062): Guanine deaminase (EC 3.5.4.3); COG3748 (TERTU_2061): Predicted inner membrane protein.
- hpt-nupP. Site: TTCTGACCAAATGGTCAGCT at -96 (score 5.8). Genes: hpt (TERTU_2072): Hypoxanthine-guanine phosphoribosyltransferase (EC 2.4.2.8); nupP (TERTU_2071): Predicted purine nucleoside permease.
- rutR-ssnA. Sites: AGCTGGCCATTCGGTCAGGT at -235 (score 5.3); ATTTGTCCTAGTGGTCAAAT at -72 (score 4.6). Genes: rutR (TERTU_2069): Transcriptional regulator RutR of pyrimidine catabolism, TetR family; ssnA (TERTU_2070): Predicted chlorohydrolase/aminohydrolase.
